trandolapril
Mus musculus, Comparative Toxicogenomics Database, MeSH C052035

Interactions in context:
- trandolapril promotes the reaction [REN2 protein results in increased expression of ACE2 protein] (PMID 27428043)
- trandolapril inhibits the reaction [REN2 protein results in increased expression of AGT protein modified form] (PMID 27428043)
- trandolapril inhibits the reaction [REN2 protein results in increased transport of 8-epi-prostaglandin F2alpha] (PMID 27428043)
- trandolapril promotes the reaction [REN2 protein results in increased abundance of angiotensin I (1-7)] (PMID 27428043)
- trandolapril promotes the reaction [REN2 protein results in increased transport of Nitrogen Oxides] (PMID 27428043)

Effects on cell and tissue processes:
- trandolapril inhibits the reaction [REN2 protein results in increased positive regulation of systemic arterial blood pressure], in Cardiovascular System (PMID 27428043)
- trandolapril inhibits the reaction [REN2 protein affects regulation of renal sodium excretion], in Urine (PMID 27428043)
